epiberberine
organism not stated, Comparative Toxicogenomics Database, MeSH C061432

Effects on cell and tissue processes:
- epiberberine results in decreased alditol:NADP+ 1-oxidoreductase activity (PMID 25698248)
- epiberberine results in decreased alpha-amylase activity (PMID 25698248)
- epiberberine results in decreased alpha-glucosidase activity (PMID 25698248)
- epiberberine inhibits the reaction [jinqi jiantang results in decreased lipase activity] (PMID 25698248)
